Transport systems of one family in the Transporter Classification Database (Ribosomally synthesized protein/peptide toxins/agonists that target channels and carriers).

Protein: P0DM29 - Intracellular calcium channel modulator CCP-Ts - Tityus serrulatus (Brazilian yellow scorpion)

Protein: AIL48798.1

Protein: QFS21580.1

Protein: YEX03170.1

This is Family 8.B.50 (TC 8.B.50).